Fatty acid biosynthesis in Roseiflexus sp. (strain RS-1)

Class: Lipid metabolism

Member: Acyl carrier protein, gene acpP (RoseRS_0984), UniProt A5URZ0
  Location: Cytoplasm
  Function: Carrier of the growing fatty acid chain in fatty acid biosynthesis.
  Evidence for the pathway: by sequence model
Member: Beta-ketoacyl-[acyl-carrier-protein] synthase III, gene fabH (RoseRS_2614), UniProt A5UWI7, EC 2.3.1.180
  malonyl-[ACP] + acetyl-CoA + H(+) = 3-oxobutanoyl-[ACP] + CO2 + CoA [RHEA:12080]
  Location: Cytoplasm
  Evidence for the pathway: by sequence model
